Pathway: lipoprotein biosynthesis (signal peptide cleavage)
Organism: Shigella flexneri serotype 5b (strain 8401)

Class: Protein modification

Member: Lipoprotein signal peptidase, gene lspA (SFV_0021), UniProt Q0T8G7, EC 3.4.23.36
  Release of signal peptides from bacterial membrane prolipoproteins. Hydrolyzes -Xaa-Yaa-Zaa-|-(S,diacylglyceryl)Cys-, in which Xaa is hydrophobic (preferably Leu), and Yaa (Ala or Ser) and Zaa (Gly or Ala) have small, neutral side chains.
  Location: Cell inner membrane; Multi-pass membrane protein
  Function: This protein specifically catalyzes the removal of signal peptides from prolipoproteins.
  Evidence for the pathway: by sequence model
